Basal body
Organism: Homo sapiens
Source: HPA subcellular, additional location

Members (35):
ABCC3, ADGRV1, ANXA6, AXDND1, BUB1B, CAMK1D, CCDC50, CEP250, CEP72, CEP97, CETN3, CFAP410, CTNND1, GLIS2, HRAS, IPMK, MAP2K1, MAPRE1, MARCHF7, MPDZ, PDE5A, PDZD7, PIBF1, PKHD1, PLCG1, RAB6A, RAB6B, RAB6C, RAB6D, RPGRIP1L, SLC12A2, TTC6, TTLL13, ZC4H2, ZNF287